# Isourolithin A
KEGG compound C22607

Properties:
  Formula: C13H8O4
  Exact mass: 228.0423
  Mol weight: 228.20

Classification:
  Dietary phytochemicals [br08012.html] > Other phytochemicals

Cross-references:
  PubChem: 497619966
